Curated chemical-gene interactions, Comparative Toxicogenomics Database
Organism: Homo sapiens

Interactions in context:
- the compound promotes the reaction [[Lipopolysaccharides co-treated with IFNG] results in increased secretion of TNF] (PMID 12813001)

Compound: indomethacin morpholinylamide (MeSH C471852)
